Organism: Homo sapiens
Source: PhosphoSitePlus regulatory sites

Modified sites with a known effect (4):
- K471 sumoylation: FEELKNVkLEEEDEE | function: sumoylation; molecular association, regulation; methylation | process: apoptosis, altered; chromatin organization, altered; cell growth, induced; cell motility, altered; transcription, induced; transcription, altered | other binding: DNA (induced) | note: IL-10 downstream target promoting angiogenesis;  SUMOylation is required for PEL cell survival, cell movement and angiogenesis; induces histone demethylation | PMID 28212444; 35914074
- K505 methylation: RLVFSGSkKKSSSSL | function: molecular association, regulation | process: carcinogenesis, induced; cell growth, induced; transcription, induced | protein binding: ETV1 (induced) | note: NPM3 is a seminal downstream effector | PMID 37870957
- K506 methylation: LVFSGSKkKSSSSLG | function: molecular association, regulation | process: carcinogenesis, induced; cell growth, induced; transcription, induced | protein binding: ETV1 (induced) | note: NPM3 is a seminal downstream effector | PMID 37870957
- K507 methylation: VFSGSKKkSSSSLGS | function: molecular association, regulation | process: carcinogenesis, induced; cell growth, induced; transcription, induced | protein binding: ETV1 (induced) | note: NPM3 is a seminal downstream effector | PMID 37870957

Protein: KDM4A (lysine demethylase 4A)
Protein type: DEMETHYLASE; Demethylase; EC 1.14.11.-; Oxidoreductase; Transcription, coactivator/corepressor
UniProt: O75164
